Complex: Chemerin-CMKLR1 receptor-ligand complex
Organism: Homo sapiens
Complex Portal accession: CPX-26541
Also called: TIG2-CMKLR1 receptor complex; Chemerin-CHEMR23 complex; Chemerin-DEZ complex
Assembly: Heterodimer

Chemotactic adipokine-receptor-ligand complex which displays chemotactic activity towards a subset of leukocytes. Chemerin moderates its function through the canonical CMKLR1 receptor (this complex) to mediate G protein and ARRB1 (P49407) signalling, initiating secondary messenger pathways including the MAPK pathway playing crucial roles in adipogenesis and inflammation. Also implicated in the regulation of several immune-metabolic processes and diseases including, obesity, diabetes, Alzheimer's disease, multiple sclreosis and cancer. Chemerin also effects its functions through the CMKLR2 receptor (CPX-26542). Despite the high sequence identity shared by the two receptors, their signalling properties and biological functions are distinct. Levels of Chemerin and its processing is thought to correlate with insulin resistance and higher Chemerin levels suspected in patients with type 2 Diabetes.

Properties: Chemerin interacts with its receptor at multiple points. Chemerin exhibits chemokine-like reverse binding with an N-terminal core region and a C-terminal loop for receptor activation, which is the mirror image of a canonical chemokine that uses both its N-terminal for receptor activation and C-terminal as core regions. CMKLR1 and CMKLR2 both possess a well-defined ligand binding pocket within their helical bundle but the overall ligand-receptor structures differ due to the relative orientation between Chemerin's core region and the respective receptor's helical bundle. CMKLR1's binding pocket also serves as an interface for Gi protein interaction.

Gene Ontology: G protein-coupled receptor complex (GO:0097648); chemokine receptor activity (GO:0004950); regulation of inflammatory response (GO:0050727); G protein-coupled peptide receptor activity (GO:0008528); arrestin family protein binding (GO:1990763)

Components:
CMKLR1 (Chemerin-like receptor 1, UniProt Q99788), 1 copy
RARRES2 (Retinoic acid receptor responder protein 2, UniProt Q99969), 1 copy

Evidence: biological system reconstruction evidence based on inference from background scientific knowledge used in manual assertion (ECO:0005547)
References: PMID 39752296, PMID 39616240, PMID 35875143, PMID 39466725